Curated chemical-gene interactions, Comparative Toxicogenomics Database
Organism: Homo sapiens

The compound results in decreased expression of mRNA:
- ACTA2 (PMID 21603974)

The compound results in decreased expression of protein:
- ACTA2 (PMID 21603974)

The compound results in increased expression of mRNA:
- PPARGC1A (PMID 23056435)

Interactions in context:
- the compound promotes the reaction [N(6)-benzoyl-cyclic AMP results in decreased expression of ACTA2 mRNA] (PMID 21603974)
- the compound promotes the reaction [N(6)-benzoyl-cyclic AMP results in decreased expression of ACTA2 protein] (PMID 21603974)
- N(6)-benzoyl-cyclic AMP promotes the reaction [the compound results in decreased expression of ACTA2 mRNA] (PMID 21603974)
- N(6)-benzoyl-cyclic AMP promotes the reaction [the compound results in decreased expression of ACTA2 protein] (PMID 21603974)
- the compound inhibits the reaction [Cisplatin results in increased cleavage of and results in increased activity of CASP3 protein] (PMID 21745194)
- RAPGEF3 affects the reaction [the compound inhibits the reaction [Cisplatin results in increased cleavage of and results in increased activity of CASP3 protein]] (PMID 21745194)
- the compound inhibits the reaction [Tobacco Smoke Pollution analog results in increased secretion of CXCL8 protein] (PMID 22363678)
- [[RAPGEF3 co-treated with RAPGEF4] results in increased susceptibility to the compound] affects the reaction [Tobacco Smoke Pollution analog results in increased secretion of CXCL8 protein] (PMID 22363678)
- the compound inhibits the reaction [Tobacco Smoke Pollution analog results in increased degradation of NFKBIA protein] (PMID 22363678)
- [RAPGEF3 co-treated with RAPGEF4] results in increased susceptibility to the compound (PMID 22363678)
- the compound inhibits the reaction [Tobacco Smoke Pollution analog affects the localization of RELA protein] (PMID 22363678)

Effects on cell and tissue processes:
- [the compound affects cellular response to X-ray] which results in decreased cell death, in Blood, Cell Line, Tumor (PMID 38042493)
- the compound results in decreased cell death, in Blood, Tumor Cells, Cultured (PMID 38042493)
- [Acetylcysteine co-treated with the compound] results in increased cell death, in Blood, Tumor Cells, Cultured (PMID 38042493)
- Acetylcysteine inhibits the reaction [[the compound affects cellular response to X-ray] which results in decreased cell death], in Blood, Cell Line, Tumor (PMID 38042493)
- [Acetylcysteine results in increased susceptibility to the compound] which results in increased cell death, in Blood, Cell Line, Tumor (PMID 38042493)
- [Acetylcysteine results in increased susceptibility to the compound] which results in increased cell death, in Blood, Tumor Cells, Cultured (PMID 38042493)
- the compound affects cellular response to X-ray, in Blood, Cell Line, Tumor (PMID 38042493)

Compound: 8-(4-chloro-phenylthio)-2'-O-methyladenosine-3'-5'-cyclic monophosphate (MeSH C473217)
